Pathway gene regulation of Cra
Metabolic Regulation of a Bacterial Cell System with Emphasis on Escherichia coli Metabolism. Kazuyuki Shimizu. ISRN Biochem. 2013;2013:645983. PMC4393010, F13

Automatic matches of the figure's words to Homo sapiens gene names (unchecked): PGLS, DLD, ENO2, MAP4K3, PDHA1, ENO3, RPE, ENO1, VCAN, PTCRA, NDUFAB1, RPIA, TNK2, NF2, LDHA, H6PD, SDHD, LDHC, MAL, ENO4, FBXO3, FBP1, RASA1, WDTC1, PRKG1, HAO1, PAEP, LDHB, DLAT, UBR5, SDHB, PDHA2, GAPDH, EDA, PDHB, CIT, LAP3, CS, TKT, PDHX
